Reactions with no subsystem in Escherichia coli O26:H11 str. 11368
Subsystem of iECO26_1355, a genome-scale metabolic model of Escherichia coli O26:H11 str. 11368. It holds 10 reactions and 9 genes.

- H2O + UTP -> H+ + Phosphate + UDP in the cytosol. Nucleoside-triphosphatase (UTP) (EC 3.6.1.39, 3.6.1.5, 3.1.3.2, 3.6.1.15), encoded by ntpd2 or ntpd. KEGG R00159; MetaNetX MNXR101933.
- Glucosyl-galactosyl-glucosyl-inner core oligosaccharide lipid A + UDPglucose -> Glucosyl-glucosyl-galactosyl-glucosyl-inner core oligosaccharide lipid A + H+ + UDP in the cytosol. Glucosyltransferase III (LPS core synthesis), encoded by ECO26_4973. MetaNetX MNXR143139.
- 2-Octaprenyl-6-methoxy-1,4-benzoquinone + S-Adenosyl-L-methionine -> 2-Octaprenyl-3-methyl-6-methoxy-1,4-benzoquinone + S-Adenosyl-L-homocysteine + H+ in the cytosol. URFGTT (EC 2.1.1.163, 2.1.1.201), encoded by ubiE [ECO26_4752]. Rhea 26464, 26463; KEGG R04990; MetaNetX MNXR105158.
- NADP+ + D-Sorbitol 6-phosphate -> H+ + NADPH + Sorbose 1-phosphate in the cytosol. L-sorbosone dehydrogenase, encoded by ECO26_5126. MetaNetX MNXR104278.
- CTP + Glycerol 3-phosphate + H+ -> CDPglycerol C12H19N3O13P2 + Diphosphate in the cytosol. Glycerol-3-phosphate cytidylyltransferase (EC 2.7.7.39), encoded by ECO26_0260. Rhea 13361, 13364; KEGG R00856; MetaNetX MNXR99872.
- H2O + Raffinose C18H32O16 -> D-Fructose + Melibiose in the cytosol. Raffinose hydrolyzing enzyme (EC 3.2.1.26), encoded by ECO26_3423. MetaNetX MNXR143330.
- FAD + L-Malate -> FADH2 + Oxaloacetate in the cytosol. (S)-Malate:(acceptor) oxidoreductase (EC 1.1.5.4), encoded by mqo [ECO26_3137]. Rhea 31291, 31292; KEGG R01257; MetaNetX MNXR97508.
- 2-Demethylmenaquinone 8 + S-Adenosyl-L-methionine -> S-Adenosyl-L-homocysteine + H+ + Menaquinone 8 in the cytosol. S-adenosylmethione:2-demethylmenaquinone methyltransferase, encoded by ubiE [ECO26_4752]. MetaNetX MNXR95823.
- Cellobiose [extracellular space] + Phosphoenolpyruvate [cytosol] -> 6-Phospho-beta-D-glucosyl-(1,4)-D-glucose [cytosol] + Pyruvate [periplasm]. Cellobiose transport via PEP:Pyr PTS, encoded by ECO26_2139. MetaNetX MNXR96589.
- H2O + Sucrose 6-phosphate -> D-Fructose + D-Glucose 6-phosphate in the cytosol. Beta-fructofuranosidase (EC 3.2.1.26), encoded by ECO26_3423. KEGG R03921; MetaNetX MNXR99590.